Isoprenoid precursor biosynthesis in Pf apicoplasts
Plasmodium falciparum pathway, WikiPathways WP2918
Classified as: Plasmodium falciparum malaria; malaria pathway

This pathway shows a apicoplast of the Plasmodium falciparum that infected a human cell. The human glycolysis provides the apicoplast with nutrients for its isoprenoid precursor biosynthesis. This pathway is being investigated for targets for malaria drug leads and drugs.

How the pathway is wired (the order is not curated; it follows the arrows of the diagram):
1. [Glycolysis] -> Glycerone-P
2. [Glycolysis] -> Phosphoenolpyruvic acid
3. Glycerone-P -> Glycerone-P
4. Glycerone-P => D-Glyceraldehyde 3-phosphate
5. Phosphoenolpyruvic acid -> Phosphoenolpyruvic acid
6. Phosphoenolpyruvic acid -> pyruvate
7. pyruvate => DOXP (also taking part, side not shown in the drawing: D-Glyceraldehyde 3-phosphate; catalysed by DXS)
8. DOXP => MEP (catalysed by IspC (DXR))
9. MEP => CDP-ME (catalysed by IspD)
10. CDP-ME => CDP-MEP (catalysed by IspE)
11. CDP-MEP => MEPC (catalysed by IspF; PMID 21619509)
12. MEPC => 2-methyl-2-(E)-butenyl diphosphate (catalysed by IspG; PMID 17442674)
13. 2-methyl-2-(E)-butenyl diphosphate => (DMAPP, IPP) (catalysed by IspH; PMID 17442674)
14. fosmidomycin -| IspC (DXR) (PMID 14976608, 16870763, 18973702)
15. MMV008138 -| IspD (PMID 25754494)

Also drawn, without a connecting line: Triose-P/Pi translocator (PF3D7_0508300); PEP/Pi translocator (PPT)

Members (8): IspD, DXR, IspF, IspE, PF3D7_0508300, DXS, PPT, ISPG

Compounds: DMAPP, DOXP, pyruvate, Phosphoenolpyruvic acid, fosmidomycin, 2-methyl-2-(E)-butenyl diphosphate, MMV008138, Glycerone-P, CDP-MEP, D-Glyceraldehyde 3-phosphate, CDP-ME, IPP, MEP, MEPC

Linked pathways: Glycolysis
Diagram labels: Human cell; Apicoplast of Plasmodium falciparum
Notes on components:
- DMAPP: Minor product.
- DOXP: 1-deoxy-D-xylulose 5-phosphate
- IspD: PF3D7_0106900; PFA0340w; .7.7.60
- CDP-MEP: 4-Diphosphocytidyl-2-C-methyl-D-erythritol 2-phosphate
- CDP-ME: 4-Diphosphocytidyl-2-C-methylerythritol
- MEP: 2C-methyl-D-erythritol 4-phosphate
- MEPC: 4-Diphosphocytidyl-2-C-methyl-D-erythritol 2-phosphate
Literature for components:
- IspD: PMID 25367906
References:
- Hunter WN (2011) Isoprenoid precursor biosynthesis offers potential targets for drug discovery against diseases caused by apicomplexan parasites. Curr Top Med Chem. PMID 21619509
- Yeh E et al. (2011) Chemical rescue of malaria parasites lacking an apicoplast defines organelle function in blood-stage Plasmodium falciparum. PLoS Biol. PMID 21912516
- Hunter WN (2007) The non-mevalonate pathway of isoprenoid precursor biosynthesis. J Biol Chem. PMID 17442674
- Wiemer AJ et al. (2010) Isoprenoid metabolism as a therapeutic target in gram-negative pathogens. Curr Top Med Chem. PMID 20615187
- Wu W et al. (2015) A chemical rescue screen identifies a Plasmodium falciparum apicoplast inhibitor targeting MEP isoprenoid precursor biosynthesis. Antimicrob Agents Chemother. PMID 25367906
- Yao ZK et al. (2015) Determination of the active stereoisomer of the MEP pathway-targeting antimalarial agent MMV008138, and initial structure-activity studies. Bioorg Med Chem Lett. PMID 25754494
- Borrmann S et al. (2004) Fosmidomycin-clindamycin for Plasmodium falciparum Infections in African children. J Infect Dis. PMID 14976608
- Borrmann S et al. (2006) Fosmidomycin plus clindamycin for treatment of pediatric patients aged 1 to 14 years with Plasmodium falciparum malaria. Antimicrob Agents Chemother. PMID 16870763
- Ruangweerayut R et al. (2008) Assessment of the pharmacokinetics and dynamics of two combination regimens of fosmidomycin-clindamycin in patients with acute uncomplicated falciparum malaria. Malar J. PMID 18973702